Peptidoglycan biosynthesis in Beutenbergia cavernae (strain ATCC BAA-8 / DSM 12333 / CCUG 43141 / JCM 11478 / NBRC 16432 / NCIMB 13614 / HKI 0122)

Class: Cell wall biogenesis

Member: Phospho-N-acetylmuramoyl-pentapeptide-transferase, gene mraY (Bcav_2413), UniProt C5BW62, EC 2.7.8.13
  UDP-N-acetyl-alpha-D-muramoyl-L-alanyl-gamma-D-glutamyl-meso-2,6-diaminopimeloyl-D-alanyl-D-alanine + di-trans,octa-cis-undecaprenyl phosphate = di-trans,octa-cis-undecaprenyl diphospho-N-acetyl-alpha-D-muramoyl-L-alanyl-D-glutamyl-meso-2,6-diaminopimeloyl-D-alanyl-D-alanine + UMP [RHEA:28386]
  Cofactors: Mg(2+)
  Location: Cell membrane; Multi-pass membrane protein
  Evidence for the pathway: by sequence model
Member: Glutamate racemase, gene murI (Bcav_2737), UniProt C5BY82, EC 5.1.1.3
  L-glutamate = D-glutamate [RHEA:12813]
  Evidence for the pathway: by sequence model
